DKK2: pathway-derived functional interactions
Reactome functional interaction network. Organism: Homo sapiens.

DKK2 is functionally linked, without direction, to [same complex, shared input] KREMEN2, LRP6.
DKK2 is functionally linked, without direction, to [shared input] DKK1.